NOX4-related mechanisms in thyroid carcinogenesis
H2O2 Metabolism in Normal Thyroid Cells and in Thyroid Tumorigenesis: Focus on NADPH Oxidases. Ildiko Szanto, et al. Antioxidants (Basel). 2019 May;8(5):126. PMC6563055, Figure 4

NOX4-related mechanisms in thyroid carcinogenesis. Mutations in the proto-oncogene BRAF increase NOX4 expression through the TGF-β/Smad3 pathway leading to constitutive MAPK activation and a decrease in thyroid-specific genes. H-RAS oncogenic mutations increase NOX4-mediated H2O2 production and thyrocyte survival. Energy deficiency induces AMPK which in turn inhibits NOX4 activity. Hypoxia leads to the stabilization of the transcription factor HIF-1α. HIF-1α induces NOX4 expression and reduces mitochondrial ROS production. ROS produced by NOX4 and the mitochondria increases HIF-1α activity providing a feed-back loop to mitigate ROS-induced cell damage. Mitochondrial ROS also activates AMPK (not shown on the scheme). NOX4-derived H2O2 exerts its effects in direct and indirect ways in various cell compartments. Taken together, these different pathways interact and mediate different aspects of thyroid carcinogenesis, most notably thyrocyte dedifferentiation, enhanced cell proliferation and survival, a metabolic switch towards glycolysis and an inhibition of mitochondrial ROS.

Automatic matches of the figure's words to Homo sapiens gene names (unchecked): SMAD3, NOX4, TF
